Degradation of cysteine and homocysteine

Organism: Homo sapiens
Source: Reactome R-HSA-1614558; GO: sulfur amino acid catabolic process (GO:0000098)

Part of: Sulfur amino acid metabolism
Contains the pathways:
- Sulfide oxidation to sulfate

While in humans excess methionine is converted to homocysteine, homocysteine and its transsulfuration product cysteine can be degraded to several end products, two of which, taurine and hydrogen sulfide, have uses in other biological processes (Stipanuk & Ueki 2011).
References, PMID: 20162368

Steps, following the curated links (steps without a link are placed after those that make their inputs):

Reaction 1: 2-oxoglutarate + L-cysteine => 2-oxo-3-sulfanylpropanoate + L-glutamate
Hydrogen sulfide (H2S) produced endogenously has been established as the third gaseous signaling molecule, a smooth muscle relaxant and a neuroprotectant (Kimura 2011a, 2011b). Three human enzyme systems produce H2S in the brain, retina and vascular endothelial cells. 3-mercaptopyruvate sulphurtransferase (MPST, aka 3MST) in conjunction with cysteine (aspartate) aminotransferase (CAT, aka GOT2) is decribed here. The first step is the reversible transamination between L-cysteine (L-Cys) and 2-oxoglutarate (2OG, aka alpha-ketoglutarate) to form 3-methylpyruvate (3MPYR) and glutamate (Glu) catalysed by GOT2. Two forms of human aspartate aminotransferase (GOT) enzymes exist; cytosolic (GOT1) and mitochondrial (GOT2). Both are dimeric proteins requiring pyridoxal phosphate for activity. Human GOT2 (Zhou et al. 1998) possesses the same catalytic activity as its rat counterpart (Ubuka et al. 1978).
Reaction: 2OG + L-Cys => L-Glu + 3MPYR
Takes place in: mitochondrial matrix
Catalyst: GOT2 dimer, L-cysteine:2-oxoglutarate transaminase activity (EC 2.6.1.3)
Where:
  2OG = 2-oxoglutarate(2-)
  L-Cys = L-cysteine zwitterion
  L-Glu = L-glutamate(1-)
  3MPYR = 3-mercaptopyruvate
  GOT2 dimer = complex of 2 PXLP-K279-GOT2
  PXLP-K279-GOT2: with N6-pyridoxal phosphate-L-lysine at 279
References, PMID: 20191298, 21527544, 754189, 9537447
Leads to: step 4, step 2, step 7

Reaction 2: MPST transfers sulfur atom from 3MPYR to form CysS248-MPST
Hydrogen polysulfides (H2Sn, where n>=2) are also endogenously produced by 3-mercaptopyruvate sulfurtransferase (MPST aka 3MST) directly from 3-mercaptopyruvate (3MPYR) generated by cysteine (aspartate) aminotransferase (GOT2) (Kimura et al. 2013, Kimura et al. 2015, Koike et al. 2017). Where n=2, the H2S2 species is called hydrogen persulfide (aka disulfane). MPST can release either H2S or H2Sn depending on the interaction with thioredoxin. When there is strong interaction with thioredoxin, H2S is released. 3MST receives sulfur from 3MPYR to persulfurate (oxidise) cysteine-248 residue of its reaction centre.
H2S2 is the dominant form produced with H2S3 detected at lower concentrations in cells or tissues. Up to H2S35 may exist (Steudel 2003), but under physiological conditions, when n reaches 8, it forms a crown shape and precipitates. H2Sn activate transient receptor potential ankyrin 1 (TRPA1) channels (Kimura et al. 2013), facilitate translocation of nuclear factor like-2 (NRF2) to the nucleus by modifying its binding partner kelch-like ECH-associated protein 1 (KEAP1) (Koike et al. 2013), regulates the activity of the tumor suppressor phosphatase and tensin homolog (PTEN) (Greiner et al. 2013), and reduces blood pressure by activating protein kinase G1a (Stubbert et al. 2014). Another persulfurated molecule, cysteine persulfide, which may be involved in the regulation of cellular redox homeostasis, is also produced by MPST (Kimura et al. 2017).
Reaction: MPST + 3MPYR => CysS248-MPST + Pyruvate
Takes place in: mitochondrial matrix
Catalyst: MPST, sulfurtransferase activity (EC 2.8.1)
Where:
  CysS248-MPST: with L-cysteine persulfide at 248
References, PMID: 23646934, 25267801, 28874874, 27484215, 23413359, 26437775, 24055470, 29055825
Leads to: step 3

Reaction 3: MPST and TXN2 enable the synthesis of disulfanide from CysS248-MPST
Hydrogen polysulfanides, which have diverse regulatory effects, are produced from CysS248-MPST (3-mercaptopyruvate sulfurtransferase) that has been persulfurated at cysteine residue 248. A sequence of steps, annotated here as a single event enabled by TXN2 (mitochondrial thioredoxin) associated with CysS248-MPST, restores MPST to its underivatized form while generating disulfanide (HSS-) and disulfide-bonded 2HC-TXN2 (Kimura et al. 2013, Kimura et al. 2017, Koike et al. 2017, Smeets et al. 2005, Yadav et al. 2013).
Reaction: CysS248-MPST + TXN2 => MPST + 2xHC-TXN2 + HSS-
Takes place in: mitochondrial matrix
Catalyst: CysS248-MPST:TXN2, oxidoreductase activity, acting on a sulfur group of donors, disulfide as acceptor (active unit: TXN2) (EC 1.8.4)
Where:
  2xHC-TXN2: with L-cystine (cross-link) at 90
  HSS- = disulfanide
  CysS248-MPST:TXN2 = complex of CysS248-MPST, TXN2
References, PMID: 28874874, 16195549, 23413359, 29055825, 23698001
Leads to: step 4, step 6, step 2, step 7

Reaction 4: MPST transfers sulfur atom from 3MPYR to HSO3- to form S2O3(2-) and PYR
Hydrogen sulfide (H2S) produced endogenously has been established as the third gaseous signaling molecule, a smooth muscle relaxant and a neuroprotectant (Kimura 2011a, 2011b). Three enzyme systems produce H2S in the brain, retina and vascular endothelial cells (Shibuya et al. 2009a, 2009b, Mikami et al. 2011). 3-mercaptopyruvate sulphurtransferase (MPST, aka 3MST) in conjunction with cysteine (aspartate) aminotransferase (CAT, aka GOT2) is decribed here. In the second step, 3-mercaptopyruvate sulfurtransferase (MPST aka 3MST) mediates the transfer of a sulfur atom from 3-methylpryuvate (3MPYR) to hydrogensulfite (HSO3-) to form thiosulfate (S2O3(2-)) and pyruvate (PYR) (Yadav et al. 2013).
Reaction: HSO3- + 3MPYR => S2O3(2-) + Pyruvate
Takes place in: mitochondrial matrix
Catalyst: MPST, sulfurtransferase activity (EC 2.8.1)
Where:
  HSO3- = hydrogensulfite
  S2O3(2-) = trioxidosulfanidosulfate(1-)
References, PMID: 20191298, 18855522, 19605461, 21937432, 21527544, 23698001
Leads to: step 5
Leads on, in another pathway, to: Thiosulfate can transfer its sulfur atom to glutathione (in Sulfide oxidation to sulfate)

Reaction 5: TST transfers sulfur from S2O3(2-) to HCN to form HSCN
Cyanide is a potent metabolic poison, a major component of which is binding to and inhibition of cytochrome c oxidase (cytochrome a3), resulting in the rapid inhibition of oxidative phosphorylation (Hall & Rumack 1986). As a result, cells can't utilise oxygen, giving rise to central nervous system, cardiovascular and respiratory dysfunction that can result in permanent neurological defects and, in severe cases, death. At body's pH, cyanide exists mainly in the undissociated form hydrogen cyanide (HCN) which can cross cellular and subcellular membranes such as the blood brain barrier and mitochondrial membranes. Cyanide intoxication can occur after smoke inhalation, industrial exposure, ingestion of cyanogenic substances and cyanogenic food sources such as cassava. Antidotes for HCN poisoning cases include HCN binders, sulfur donors that convert HCN to the less toxic thiosulfate and competitors for HCN enzymatic binding sites such as NO (Petrikovics et al. 2015).
Two pathways in mammals are able to detoxify cyanide as thiocyanate via transfer of a sulfur atom: thiosulfate sulfurtransferase (TST aka rhodanese) in mitochondria and 3-mercaptopyruvate sulfurtransferase (MPST aka 3MST) in cytosol and mitochondria. TST can act to detoxify HCN by transsulfuration, that is mediating the transfer of a sulfur atom from thiosulfate (S2O3(2-)) to HCN to form the less toxic thiocyanic acid (HSCN) (Himwich & Saunders 1948, Aita et al. 1997, Zottola 2009). HSCN can be excreted in urine via the kidneys (Hamel 2011).
Reaction: S2O3(2-) [mitochondrial matrix] + HCN [mitochondrial matrix] => HSCN [mitochondrial matrix] + SO3(2-) [mitochondrial matrix] + 2 H+ [peroxisomal matrix]
Catalyst: TST [mitochondrial matrix], thiosulfate-cyanide sulfurtransferase activity (EC 2.8.1.1)
Where:
  HCN = hydrogen cyanide
  HSCN = thiocyanate
  SO3(2-) = sulfite
References, PMID: 9070219, 3526995, 26140275, 18872649, 19625201, 21285466
Follows, from another pathway: Persulfide sulfur is transferred onto sulfite (in Sulfide oxidation to sulfate)

Reaction 6: MPST transfers sulfur from sulfanegen to HCN to form HSCN
Cyanide is a potent metabolic poison which binds to and inhibits cytochrome c oxidase (cytochrome a3), resulting in the rapid inhibition of oxidative phosphorylation (Hall & Rumack 1986). As a result, cells can't utilise oxygen, giving rise to central nervous system, cardiovascular and respiratory dysfunction that can result in permanent neurological defects and, in severe cases, death. At body's pH, cyanide exists mainly in the undissociated form hydrogen cyanide (HCN) which can cross cellular and subcellular membranes such as the blood brain barrier and mitochondrial membranes. Although humans are not typically exposed to cyanide,
cyanide intoxication can occur after smoke inhalation, industrial exposure, ingestion of cyanogenic substances and cyanogenic food sources such as cassava. Antidotes for HCN poisoning cases include HCN binders, sulfur donors that convert HCN to the less toxic thiosulfate and competitors for HCN enzymatic binding sites such as NO (Petrikovics et al. 2015).
Two pathways in mammals are able to detoxify cyanide as thiocyanate via transfer of a sulfur atom: thiosulfate sulfurtransferase (TST aka rhodanese) in mitochondria and 3-mercaptopyruvate sulfurtransferase (MPST aka 3MST) in cytosol and mitochondria. 3MPYR has been investigated for the potential treatment of HCN poisoning but its half life is very short, being rapidly metabolised when given intravenously (Nagahara & Sawada 2003). Also, it is a metabolite of cysteine metabolism but cysteine is present in low amounts in the brain and heart, limiting the ability of MPST to be effective in acute HCN poisoning. The pro-drug sulfanegen is the hemithioacetal cyclic dimer of 3MPYR and has been demonstrated to be effective against HCN poisoning in animal studies (Brenner et al. 2010, Belani et al. 2012). Sulfanegen provides the sulfur atom for the transsulfuration of HCN by MPST (Belani et al. 2012). HSCN can be excreted in urine via the kidneys (Hamel 2011). In a mass exposure scenario (such as terrorism or industrial accident), a rapidly-acting antidote that can be administered quickly to a large number of people is essential; sulfanegen can be rapidly administered by intramuscular injection (Patterson et al. 2016).
Reaction: sulfanegen + 2 HCN => 2 HSCN + 2 Pyruvate
Takes place in: mitochondrial matrix
Catalyst: MPST, sulfurtransferase activity (EC 2.8.1)
Where:
  sulfanegen = sulfanegen [Guide to Pharmacology:9830]
References, PMID: 27308865, 3526995, 26140275, 22392971, 20705081, 12871026, 21285466

Reaction 7: MPST transfers sulfur from 3MPYR to HCN to form HSCN
Cyanide is a potent metabolic poison which binds to and inhibits cytochrome c oxidase (cytochrome a3), resulting in the rapid inhibition of oxidative phosphorylation (Hall & Rumack 1986). As a result, cells can't utilise oxygen, giving rise to central nervous system, cardiovascular and respiratory dysfunction that can result in permanent neurological defects and, in severe cases, death. At body's pH, cyanide exists mainly in the undissociated form hydrogen cyanide (HCN) which can cross cellular and subcellular membranes such as the blood brain barrier and mitochondrial membranes. Although humans aren't typically exposed to toxic levels of cyanide, cyanide intoxication can occur after smoke inhalation, industrial exposure, ingestion of cyanogenic substances and cyanogenic food sources such as cassava. Antidotes for HCN poisoning cases include HCN binders, sulfur donors that convert HCN to the less toxic thiosulfate and competitors for HCN enzymatic binding sites such as NO (Nagahara et al. 1999, Petrikovics et al. 2015).
Two pathways in mammals are able to detoxify cyanide as thiocyanate via transfer of a sulfur atom: thiosulfate sulfurtransferase (TST aka rhodanese) in mitochondria and 3-mercaptopyruvate sulfurtransferase (MPST aka 3MST) in cytosol and mitochondria. MPST mediates the transfer of a sulfur atom from 3-methylpryuvate (3MPYR) to HCN to form the less toxic thiocyanic acid (HSCN) (Himwich & Saunders 1948, Zottola 2009, Moeller et al. 2017). HSCN can be excreted in urine via the kidneys (Hamel 2011). Although the primary role of MPST is not cyanide detoxification, a large body of animal data has demonstrated cyanide is rapidly converted to thiocyanate in vivo when 3MPYR is administered, even in species with low MPST activity (Brenner et al. 2010, Belani et al. 2012).
Reaction: HCN + 3MPYR => HSCN + Pyruvate
Takes place in: mitochondrial matrix
Catalyst: MPST, sulfurtransferase activity (EC 2.8.1)
References, PMID: 10506943, 3526995, 26140275, 22392971, 20705081, 18872649, 28412453, 19625201, 21285466

Reaction 8: CDO1:Fe2+ oxidises L-Cys to 3-Sulfinoalanine
Oxidation of the thiol moiety of cysteine yields sulfinoalanine (Ye et al. 2007).
Reaction: O2 + L-Cys => 3-Sulfinoalanine + H+
Takes place in: cytosol
Catalyst: CDO1:Fe2+, cysteine dioxygenase activity (EC 1.13.11.20)
Where:
  3-Sulfinoalanine = 3-sulfino-L-alanine(1-)
  CDO1:Fe2+ = complex of CDO1, Fe2+
References, PMID: 17135237
Follows, from another pathway: PXLP-K212-CTH cleaves L-Cystathionine (in Cysteine formation from homocysteine)
Leads to: step 9

Reaction 9: 3-sulfino-L-alanine + H(+) => CO2 + hypotaurine
Cysteine sulfinic acid decarboxylase (CSAD) mediates the decarboxylation of 3-sulfinoalanine to produce hypotaurine. CSAD functions as a homodimer and requires pyridoxal phosphate as a cofactor (Winge et al. 2015). Purification, characterisation and activity of CSAD has been determined from rat liver (Guion-Rain et al. 1975).
Reaction: 3-Sulfinoalanine + H+ => CO2 + HTAU
Takes place in: cytosol
Catalyst: PXKLP-K305-CSAD dimer, sulfinoalanine decarboxylase activity (EC 4.1.1.29)
Where:
  HTAU = hypotaurine zwitterion
  PXKLP-K305-CSAD dimer = complex of 2 PXLP-K305-CSAD
  PXLP-K305-CSAD: with N6-pyridoxal phosphate-L-lysine at 305
References, PMID: 26327310, 236774
Leads to: step 12

Reaction 10: ADO oxidises 2AET to HTAU
Cysteine metabolism to its sulfoxidation end-products is dependent upon two iron-dependent enzymes that are the only known mammalian thiol dioxygenases. These two thiol dioxygenases are cysteine dioxygenase (CDO) and 2-aminoethanethiol dioxygenase (ADO, cysteamine dioxygenase ). Both of these thiol dioxygenases are essential for hypotaurine and taurine biosynthesis. ADO adds molecular oxygen to the sulfhydryl group of 2-aminoethanethiol (2AET, cysteamine) to form the sulfinic acid hypotaurine (HTAU) (Dominy et al. 2007).
Reaction: 2AET + O2 => HTAU + H+
Takes place in: cytosol
Catalyst: ADO:Fe2+, cysteamine dioxygenase activity (EC 1.13.11.19)
Where:
  2AET = cysteaminium
  ADO:Fe2+ = complex of ADO, Fe2+
References, PMID: 17581819
Leads to: step 12

Reaction 11: PXLP-K333-GADL1 decarboxylates CSA to HTAU
Acidic amino acid decarboxylase GADL1 (GADL1) can decarboxylate acidic amino acids such as cysteine sulfinic acid (CSA) to form hypotaurine (HTAU) (Liu et al. 2012, 2013). The dimeric structure of the enzyme is inferred from studies of its mouse homolog (Raasakka et al. 2018).
Reaction: CSA + H+ => CO2 + HTAU
Takes place in: cytosol
Catalyst: PXLP-K333-GADL1 dimer, carboxy-lyase activity (EC 4.1.1)
Where:
  CSA = 3-sulfino-L-alanine(1-)
  PXLP-K333-GADL1 dimer = complex of 2 PXLP-K333-GADL1
  PXLP-K333-GADL1: with N6-pyridoxal phosphate-L-lysine at 333
References, PMID: 23038267, 22718265, 29372909
Leads to: step 12

Reaction 12: FMO1:FAD oxidizes HTAU to TAU
FMO1:FAD (flavin monooxygenase 1 : FAD complex) catalyzes the reaction of hypotaurine (HTAU) with NADPH + H+ and O2 to form taurine (TAU), NADP+, and water (Veeravalli et al. 2020).
Reaction: NADPH + O2 + HTAU + H+ => H2O + TAU + NADP+
Takes place in: cytosol
Catalyst: FMO1:FAD [endoplasmic reticulum membrane], hypotaurine monooxygenase activity (active unit: FMO1) (EC 1.14.13.8)
Where:
  TAU = taurine zwitterion
  FMO1:FAD = complex of FAD, FMO1
References, PMID: 32156684

Reaction 13: Excess cysteine yields lanthionine and H2S
Excess cysteine will change the enzymatic activity of CBS such that other reactions than transsulfuration take place. In this reactions, lanthionine is produced by cystathionine gamma-lyase (CTH) (Chiku et al. 2009, Steegborn et al. 1999)
Reaction: 2 L-Cys => L-Lanthionine + H2S + H+
Takes place in: cytosol
Catalyst: PXLP-K212-CTH tetramer, carbon-sulfur lyase activity (EC 4.4)
Activated by: L-Cys
Where:
  L-Lanthionine = L-lanthionine dizwitterion
  H2S = hydrosulfide
  PXLP-K212-CTH tetramer = complex of 4 PXLP-K212-CTH
  PXLP-K212-CTH: with N6-pyridoxal phosphate-L-lysine at 212
References, PMID: 19261609, 10212249
Follows, from another pathway: PXLP-K212-CTH cleaves L-Cystathionine (in Cysteine formation from homocysteine)
Leads on, in another pathway, to: SQR oxidizes sulfide to bound persulfide (in Sulfide oxidation to sulfate)

Reaction 14: Excess homocysteine yields homolanthionine and H2S
Excess homocysteine will change the enzymatic activity of CBS such that other reactions than transsulfuration take place. In these reactions, oxobutanoate, lanthionine, and homolanthionine are produced by cystathionine gamma-lyase (CTH) (Chiku et al. 2009, Steegborn et al. 1999)
Reaction: 2 HCYS => HLAN + H2S + H+
Takes place in: cytosol
Catalyst: PXLP-K212-CTH tetramer, carbon-sulfur lyase activity (EC 4.4)
Activated by: HCYS
Where:
  HCYS = L-homocysteine zwitterion
  HLAN = L-homolanthionine dizwitterion
References, PMID: 19261609, 10212249
Follows, from another pathway: AHCY:NAD+ tetramer hydrolyses AdoHcy (in Sulfur amino acid metabolism)
Leads on, in another pathway, to: SQR oxidizes sulfide to bound persulfide (in Sulfide oxidation to sulfate)

Reaction 15: Homocysteine is degraded to oxobutanoate and H2S
Excess homocysteine will change the enzymatic activity of CBS such that other reactions than transsulfuration take place. In these reactions, oxobutanoate, lanthionine, and homolanthionine are produced by cystathionine gamma-lyase (CTH) (Chiku et al. 2009, Steegborn et al. 1999)
Reaction: H2O + HCYS => NH4+ + 2OBUTA + H2S + H+
Takes place in: cytosol
Catalyst: PXLP-K212-CTH tetramer, homocysteine desulfhydrase activity (EC 4.4.1.2)
Where:
  2OBUTA = 2-oxobutanoate
References, PMID: 19261609, 10212249
Follows, from another pathway: AHCY:NAD+ tetramer hydrolyses AdoHcy (in Sulfur amino acid metabolism)
Leads on, in another pathway, to: SQR oxidizes sulfide to bound persulfide (in Sulfide oxidation to sulfate)

Reaction 16: Cysteine is degraded to pyruvate and H2S
Alpha,beta-elimination activity of cystathionine-gamma-lyase (CTH) replaces the sulfur in cysteine with oxygen from water, resulting in pyruvate and toxic hydrogen sulfide, which is further oxidized in mitochondria (Chiku et al. 2009, Steegborn et al. 1999).
Reaction: L-Cys + H2O => NH4+ + H2S + H+ + Pyruvate
Takes place in: cytosol
Catalyst: PXLP-K212-CTH tetramer, carbon-sulfur lyase activity (EC 4.4)
References, PMID: 19261609, 10212249
Follows, from another pathway: PXLP-K212-CTH cleaves L-Cystathionine (in Cysteine formation from homocysteine)
Leads on, in another pathway, to: SQR oxidizes sulfide to bound persulfide (in Sulfide oxidation to sulfate)

Participating genes (sub-pathways included) (15): ADO, CDO1, CSAD, CTH, ETHE1, FMO1, GADL1, GOT2, MPST, SLC25A10, SQOR, SUOX, TST, TSTD1, TXN2